Equation: an alpha-(gamma-L-glutamyl)-L-amino acid = 5-oxo-L-proline + an L-alpha-amino acid
Left side:
- an alpha-(gamma-L-glutamyl)-L-amino acid [L-γ-glutamyl-L-amino acid(1−)]: CHEBI:71304; formula C7H10N2O5R, charge -1; SMILES *[C@H](NC(=O)CC[C@H]([NH3+])C(=O)[O-])C(=O)[O-]
Right side:
- 5-oxo-L-proline [5-oxo-L-prolinate]: CHEBI:58402; formula C5H6NO3, charge -1; SMILES O=C1CC[C@@H](C(=O)[O-])N1
- an L-alpha-amino acid [L-α-amino acid zwitterion]: CHEBI:59869; formula C2H4NO2R, charge 0; SMILES *[C@H]([NH3+])C(=O)[O-]
Reaction SMILES (left to right): *[C@H](NC(=O)CC[C@H]([NH3+])C(=O)[O-])C(=O)[O-]>>O=C1CC[C@@H](C(=O)[O-])N1.*[C@H]([NH3+])C(=O)[O-]
Status: approved, chemically balanced.

Enzymes curated in Swiss-Prot (11 proteins, 10 organisms):
- Arabidopsis thaliana (Mouse-ear cress): GGCT2 (Q84MC1; physiological direction left-to-right; experimental; PMID:25716890); GGCT2 (Q8GY54; experimental; PMID:24214398)
- Homo sapiens (Human): GGCT (O75223; physiological direction left-to-right; experimental; PMID:18515354)
- Aspergillus fumigatus (strain ATCC MYA-4609 / CBS 101355 / FGSC A1100 / Af293) (Neosartorya fumigata): gliK (E9R9Y3; curator inference; PMID:22903976)
- Aspergillus oryzae (strain ATCC 42149 / RIB 40) (Yellow koji mold): aclK (Q2UPC2; by similarity)
- Bos taurus (Bovine): GGCT (Q32LE4; physiological direction left-to-right; by similarity)
- Claviceps purpurea (strain 20.1) (Ergot fungus) (Sphacelia segetum): tcpK (M1W855; curator inference; PMID:27390873)
- Clonostachys rogersoniana: verK (A0A1U9YI11; by similarity)
- Escovopsis weberi: etpK (A0A0M8N9Q3; by similarity)
- Mus musculus (Mouse): Ggct (Q9D7X8; physiological direction left-to-right; by similarity)
- Scedosporium apiospermum (Pseudallescheria apiosperma): BoyK (A0A084GDU2; by similarity)

Literature: PMID:18515354

Enzyme classification: EC 4.3.2.9, gamma-glutamylcyclotransferase
Gene Ontology function: GO:0003839 gamma-glutamylcyclotransferase activity
Cross-references: MetaCyc GAMMA-GLUTAMYLCYCLOTRANSFERASE-RXN; KEGG R03749
Rhea entry RHEA:20505.
